MNXR200033: reaction in the MetaNetX namespace

Reaction: prostaglandin B2 (MNXM727777) = prostaglandin A2 (MNXM7702)
Mass and charge balanced.
Compounds:
- prostaglandin B2 (MNXM727777; chebi:133391), C20H29O4, charge -1, SMILES CCCCC[C@H](O)/C=C/C1=C(C/C=C\CCCC(=O)[O-])C(=O)CC1
- prostaglandin A2 (MNXM7702; chebi:133370), C20H29O4, charge -1, SMILES CCCCC[C@H](O)/C=C/[C@H]1C=CC(=O)[C@@H]1C/C=C\CCCC(=O)[O-]

The same reaction in each source database:
- MetaCyc RXN-23415: prostaglandin A2 => prostaglandin B2
